ModelSEED biochemistry: EC 5.2.-

3 reactions.

Caffeate <=> (2Z)-3-(3,4-dihydroxyphenyl)prop-2-enoic acid
  RXN-8336.c, rxn24826; EC 5.2.-.-, 5.2.1.-; dG'0 0.0 +/- 0.0 kcal/mol (eQuilibrator); MetaCyc RXN-8336
Caffeate <=> (2Z)-3-(3,4-dihydroxyphenyl)prop-2-enoic acid
  RXN-8336, rxn31791; EC 5.2.-.-, 5.2.1.-; dG'0 0.0 +/- 0.0 kcal/mol (eQuilibrator); MetaCyc RXN-8336; obsolete duplicate of rxn24826
2',4'-Dihydroxycinnamic acid <=> (Z)-2,4-dihydroxycinnamate
  unnamed reaction, rxn40558; EC 5.2.-.-; dG'0 -0.0 +/- 0.0 kcal/mol (eQuilibrator); MetaCyc RXN-14166